4-aminobutyrate degradation I

Organism: Homo sapiens
Source: HumanCyc 17.1

Identifier: PWY-6535
Synonyms: GABA degradation; γ-amino-butyrate shunt
Pathway class: 4-Aminobutanoate Degradation
Evidence: computational, experimental
References: PMID 4550821

Summary:
General Background 4-aminobutanoate (GABA) is the major inhibitory neurotransmitter in the mammalian brain. It is produced by the cytosolic enzyme glutamate decarboxylase. The most common path for GABA degradation involves transamination to succinate semialdehyde, followed by oxidation to succinate. Diiferent variants of both enzymes are known. The amino-group acceptor for the transamination is 2-oxoglutarate (e.g. in mammalian brain [PMID 13044808]). The action of glutamate decarboxylase, γ-aminobutyrate aminotransferase and succinate semialdehyde dehydrogenase, combined, defines a short pathway known as the GABA shunt, since it can channel glutamate into the the TCA cycle I (prokaryotic), bypassing two steps of that cycle. About This Pathway This variant of the pathway includes a 2-oxoglutarate-dependent 4-aminobutyrate transaminase and an NAD+-dependent dehydrogenase. The transaminase in brain utilizes 2-oxoglutarate ([PMID 13044808]). Regarding the hydrogenase, a NAD-specific variant have been studied [PMID 3190233].

Steps:
1. 4-aminobutanoate + 2-oxoglutarate => succinate semialdehyde + L-glutamate (EC 2.6.1.19; GABATRANSAM-RXN)
   enzyme: 4-aminobutyrate aminotransferase, mitochondrial, encoded by ABAT; located in mitochondrial matrix
   enzyme: 4-aminobutyrate aminotransferase, encoded by ABAT; cofactors: pyridoxal 5'-phosphate; inhibited by vigabatrin; evidence: experimental, PMID 7851425. Note: 4-aminobutanoate (GABA) is the major inhibitory neurotransmitter in the mammalian central nervous system. It is degraded by a mitochondrial aminotransferase, which in mammals is using 2-oxoglutarate as the amino group acceptor. It is now clear that levels of 4-aminobutanoate are of crucial importance in controlling convulsions in humans [PMID 1313057]. Convulsions can be controlled by administering drug inhibitors of 4-aminobutyrate aminotransferase. One such drug which is used in the treatment of some types of epilepsy is vigabatrin [PMID 8156960]. While the human 4-aminobutyrate aminotransferase has not been purified, the gene encoding it was cloned, and Northern analyses showed that the gene is transcribed (in decreasing levels) in the liver, pancreas, brain, kidney, heart and placenta [PMID 7851425]. Defficiency of 4-aminobutyrate aminotransferase leads to psychomotor retardation, hypotonia, hyperreflexia, lethargy, refractory seizures, and EEG abnormalities [PMID 10407778].
2. succinate semialdehyde + H2O + NAD+ => succinate + 2 H+ + NADH (EC 1.2.1.24; SUCCINATE-SEMIALDEHYDE-DEHYDROGENASE-RXN)
   enzyme: succinate semialdehyde dehydrogenase, encoded by ALDH5A1; activated by glutarate semialdehyde (allosteric); inhibited by disulfiram, Cu2+, Cd2+, Hg2+, Cr3+, 3-hydroxybenzaldehyde, 4-hydroxybenzaldehyde, Zn2+; evidence: experimental, PMID 1426531, 3190233. Note: The human NAD-dependent succinate semialdehyde dehydrogenase has been purified to homogeneity from brain [PMID 3190233, 1426531]. The enzyme was found to be a tetramer of 191 kDa. Initial work suggested that the enzyme was composed of of nonidentical subunits of 61 and 63 kDa. However, later work supported a single type of subunit, of size 58 kDa [PMID 1426531, 7609442, 7814412]. The enzyme has wide substrate specificity, and in addition to succinate semialdehyde it also accepts glutaric semialdehyde, nitrobenzaldehyde, and short chain aliphatic aldehydes [PMID 3190233].
   enzyme: Succinate-semialdehyde dehydrogenase, mitochondrial, encoded by ALDH5A1; located in mitochondrion

Genes (2): ABAT, ALDH5A1
